Organism: Escherichia coli K-12 MG1655
Source: EcoCyc 27.1

Steps:
1. H+ + MoO2-molybdopterin cofactor + CTP => cytidylyl molybdenum cofactor + diphosphate (EC 2.7.7.76)
   enzyme: molybdenum cofactor cytidylyltransferase, encoded by mocA (b2877); cofactors: Mg2+; Km CTP 3.4 µM; kcat CTP 0.00616667 /s; evidence: experimental, PMID 19542235, 21081498. Note: When Mg2+ was replaced with Mn2+, the Km for CTP was increased to 4.6 µM and the kcat decreased to 0.18 min^-1 [PMID 19542235].

Genes (1): mocA

Pathway name: cytidylyl molybdenum cofactor biosynthesis

Identifier: PWY-6476
Synonyms: MCD biosynthesis; molybdopterin cytosine dinucleotide biosynthesis
Pathway class: Molybdenum Cofactor Biosynthesis
Linked pathways: MoO2-molybdopterin cofactor -> molybdenum cofactor biosynthesis
Evidence: experimental
References: PMID 19542235

Summary:
The transition element molybdenum (Mo) has been long known as an essential micronutrient across the kingdoms of plants, animals, fungi and bacteria. However, molybdate itself is catalytically inactive and, with the exception of bacterial nitrogenase, needs to be activated through complexation by a special cofactor. There are several molybdenum cofactors, including molybdopterin (MPT), guanylyl molybdenum cofactor (MGD), cytidylyl molybdenum cofactor, and others [PMID 1587808].

The chemical nature and biosynthesis of molybdenum cofactors have been investigated in detail in bacteria [PMID 7836363, 8514783, 8514782, 1587808, 14761975] and plants. All of the cofactors are synthesized from molybdopterin (MPT). The MPT structure is conserved in all organisms, and it has been demonstrated that its biosynthesis is preserved in bacteria and plants alike (see molybdopterin biosynthesis). The variability of the molybdenum cofactors found in bacteria is achieved by the attachment of GMP, AMP, IMP, or CMP to the phosphate group of MPT.

In Escherichia coli, both guanylyl molybdenum cofactor and cytidylyl molybdenum cofactor are present. The mocA gene product molybdenum cofactor cytidylyltransferase catalyzes the transfer of the cytosine nucleotide from CTP, releasing the β- and γ-phosphates of CTP as pyrophosphate and forming cytidylyl molybdenum cofactor [PMID 19542235].

Two enzymes that utilize this cofactor have been identified in Escherichia coli: aldehyde ferredoxin oxidoreductase [PMID 19368556] and two xanthine dehydrogenases - the putative xanthine dehydrogenase encoded by xdhABC, and the predicted xanthine dehydrogenase XdhD [PMID 19542235].

Reviews: [PMID 23201473, 32239579]
